Reaction: H2O + Benzyloxycarbonyl-Ala-Leu-p-nitroanilide <-> 4-Nitroaniline + Benzyloxycarbonyl-Ala-Leu (SABIO-RK)
MetaNetX Reaction: MNXR132266

Bacillus subtilis: subtilisin (EC 3.4.21.62).
  - H2O + Benzyloxycarbonyl-Ala-Leu-p-nitroanilide => Benzyloxycarbonyl-Ala-Leu + 4-Nitroaniline; rate law Michaelis-Menten; pH 8.5, 25 °C; Km(Benzyloxycarbonyl-Ala-Leu-p-nitroanilide) 0.0002 M, kcat 4.94 s^-1, kcat/Km(Benzyloxycarbonyl-Ala-Leu-p-nitroanilide) 2.47e+04 M^-1 s^-1